STAU1 (staufen, RNA binding protein, homolog 1 (Drosophila))
Signalling relations curated in SPIKE. Organism: Homo sapiens.

Interacts with: MAP4K4 [PMID 14743216]; RPL10 (Y2H) [PMID 17145710]; DYNC1I1 [PMID 15121898]; NCBP1 (Y2H) [PMID 17145710]; DHX9 (Y2H) [PMID 15121898, 17145710]; PPP1CA (Y2H) [PMID 15231748]; IQGAP1 [PMID 15121898]; TUBB3 (Y2H) [PMID 17145710]; RPS8 (Y2H) [PMID 17145710]; NUCLEOLIN (Y2H) [PMID 17145710]; RPS3A (Y2H) [PMID 17145710]; RPS2 (Y2H) [PMID 17145710]; RAC1 [PMID 15121898]; MAPT [PMID 15121898]; RPS6 (Y2H) [PMID 17145710]; MAP3K14 (Y2H) [PMID 14743216, 17145710]; CASC3 (Y2H) [PMID 17145710]; RPL14 (Y2H) [PMID 17145710]; PPP1R7 [PMID 15303970]; RPLP0 (Y2H) [PMID 17145710]; TUBB [PMID 15121898]; UPF1 (Y2H) [PMID 15680326, 17145710]; INA [PMID 15121898]; KIF2B (Y2H) [PMID 17145710]; RPL6 (Y2H) [PMID 17145710]
Interacts with: PABPC1 [PMID 15121898]; RPL15 (Y2H) [PMID 17145710]; HNRNPU (Y2H) [PMID 17145710]; RPL21 (Y2H) [PMID 17145710]; RPL7A (Y2H) [PMID 15303970, 17145710]